Reaction: PMF (MNXM01) [side 1] + Fe(III)hydoxamate, unloaded (MNXM90823) [side 2] = PMF (MNXM01) [side 2] + Fe(III)hydoxamate, unloaded (MNXM90823) [side 1]
Mass and charge balanced. Transport between compartments.
Compounds:
- PMF (MNXM01; mnx:PMF), H, charge 1, SMILES [H+]
- Fe(III)hydoxamate, unloaded (MNXM90823; biggM:fe3hox_un), C9H23N3O6, charge 0, SMILES CCC(O)NOOC(CC)NOOC(CC)NO

The same reaction in each source database:
- BiGG: H+ [cytosol] + Fe(III)hydoxamate, unloaded [periplasm] = Fe(III)hydoxamate, unloaded [cytosol] + H+ [periplasm]
- ModelSEED: H+ [outside] + Fe(III)hydoxamate, unloaded [inside] = H+ [inside] + Fe(III)hydoxamate, unloaded [outside]

Names: Fe(III)hydroxamate unloaded secretion; FE3HOXUtex

Source identifiers: BiGG FE3HOXUtex, ModelSEED rxn08489
MetaNetX MNXR99517
